Nuatigenin (cpd02871) in ModelSEED biochemistry

formula C27H42O4, charge 0, mass 430.0; SMILES C[C@H]1[C@H]2[C@H](C[C@H]3[C@@H]4CC=C5C[C@@H](O)CC[C@]5(C)[C@H]4CC[C@]23C)O[C@]12CC[C@@](C)(CO)O2; InChIKey NELZMZLNTYWIPD-MLBSDYKWSA-N

Synonyms: (20S,22S,25S)-22,25-Epoxyfurost-5-ene-3beta,26-diol; (20S,22S,25S)-22,25-epoxyfurost-5-ene-3-beta,26-diol; (20S,22S,25S)-22,25-epoxyfurost-5-ene-3beta,26-diol; (22S,25S)-22,25-epoxyfurost-5-ene-3beta,26-diol

KEGG C04715; MetaCyc 20S22S25S-2225-EPOXYFUROST; ChEBI 15574

Consumed in:
- UDP-glucose + Nuatigenin <=> UDP + H+ + (20S,22S,25S)-22,25-Epoxyfurost-5-ene-3beta,26-diol 3-O-beta-D-glucoside (rxn03143, EC 2.4.1.192)
- Nuatigenin + UDP-GLUCOSE <=> UDP + H+ + (20S,22S,25S)-22,25-Epoxyfurost-5-ene-3beta,26-diol 3-O-beta-D-glucoside (rxn17550, EC 2.4.1.192)